Organism: Homo sapiens

Receptors in cell-cell communication lists:
EPOR (Erythropoietin receptor): listed by CellTalkDB, LIANA consensus, LRdb, NicheNet v1, NicheNet v2, OmniPath ligrecextra, Ramilowski 2015, iTALK; literature supported; predicted; PMID 10374881
NTRK1 (High affinity nerve growth factor receptor): listed by CellChatDB (via LIANA), CellChatDB v2, Cellinker (via LIANA), LIANA consensus, NicheNet v2; NT signalling; secreted signaling; PMID 27908981
NGFR (Tumor necrosis factor receptor superfamily member 16): listed by CellChatDB (via LIANA), CellChatDB v2, OmniPath ligrecextra; NGF signalling; secreted signaling; KEGG: hsa04060
AR (Androgen receptor): listed by NicheNet v1; predicted
CLCA2 (Calcium-activated chloride channel regulator 2): listed by NicheNet v1; predicted
DERL1 (Derlin-1): listed by NicheNet v1; predicted
OR2T6 (Olfactory receptor 2T6): listed by NicheNet v1; predicted
OR3A2 (Olfactory receptor 3A2): listed by NicheNet v1; predicted
OR8D2 (Olfactory receptor 8D2): listed by NicheNet v1; predicted
PCDH1 (Protocadherin-1): listed by NicheNet v1; predicted
RYR2 (Ryanodine receptor 2): listed by NicheNet v1; predicted

Ligand: KLK3
Protein name: Prostate-specific antigen